EC 2.6.1.98: UDP-2-acetamido-2-deoxy-ribo-hexuluronate aminotransferase

Reaction catalysed:
- UDP-2-acetamido-2-deoxy-alpha-D-ribo-hex-3-uluronate + L-glutamate = UDP-2-acetamido-3-amino-2,3-dideoxy-alpha-D-glucuronate + 2-oxoglutarate
Comments:
- This enzyme participates in the biosynthetic pathway for UDP-alpha-D-ManNAc3NAcA (UDP-2,3-diacetamido-2,3-dideoxy-alpha-D-mannuronic acid), an important precursor of B-band lipopolysaccharide.
- The enzymes from Pseudomonas aeruginosa serotype O5 and Thermus thermophilus form a complex with the previous enzyme in the pathway, EC 1.1.1.335.
Class: Transferases (EC 2.-.-.-) > Transferring nitrogenous groups (EC 2.6.-.-) > Transaminases (EC 2.6.1.-)
Rhea reactions: UDP-2-acetamido-2-deoxy-alpha-D-ribo-hex-3-uluronate + L-glutamate = UDP-2-acetamido-3-amino-2,3-dideoxy-alpha-D-glucuronate + 2-oxoglutarate (RHEA:33583)
Cofactors recorded on its proteins: pyridoxal 5'-phosphate (1)
Pathways recorded on its proteins:
- Bacterial outer membrane biogenesis; LPS O-antigen biosynthesis (1)

Swiss-Prot proteins (1 in 1 organisms):
- Pseudomonas aeruginosa (strain ATCC 15692 / DSM 22644 / CIP 104116 / JCM 14847 / LMG 12228 / 1C / PRS 101 / PAO1): wbpE (Q9HZ76)
